Hmgcl (MGI:MGI:96158)
Organism: Mus musculus
Type: Gene Ontology causal activity model

Annotated activities:
- Hmgcl acts causally upstream of or within embryo development [mutant phenotype: PMID 9817922]
- Hmgcl acts causally upstream of or within mitochondrion organization [mutant phenotype: PMID 9817922]
Other statements:
- Hmgcl (located in mitochondrial inner membrane) [high throughput direct assay: PMID 12865426]
- Hmgcl (located in mitochondrion (part of brain)) [high throughput direct assay: PMID 14651853]
- Hmgcl (located in mitochondrion (part of heart)) [high throughput direct assay: PMID 14651853]
- Hmgcl (located in mitochondrion (part of liver)) [high throughput direct assay: PMID 14651853]
- Hmgcl (located in mitochondrion (part of metanephros)) [high throughput direct assay: PMID 14651853]
- Hmgcl (located in mitochondrion) [direct assay: PMID 26767982]